Kinetic measurements of one enzymatic reaction
Methanocaldococcus jannaschii: lactaldehyde dehydrogenase (EC 1.2.1.22), MJ1411 (Q58806). Source: Identification of lactaldehyde dehydrogenase in Methanocaldococcus jannaschii and its involvement in production of lactate for F420 biosynthesis (PMID 16585745).
  - forward direction; rate law Michaelis-Menten; recombinant; pH 7.5, 22 °C; kcat/Km(Lactaldehyde) 7000 M^-1 s^-1, concentration(NAD+) 0.0025 M, concentration(unknown compound) 0.001 mg/ml, kcat 2 s^-1, Km(Lactaldehyde) 0.000302 M, concentration(Lactaldehyde) 0.00013 to 0.003 M

Reaction: NAD+ + H2O + Lactaldehyde <-> NADH + H+ + Lactate (SABIO-RK)